A drug

Properties
  Formula: C39H66O5
  Exact mass: 614.4910
  Mol weight: 614.94

Efficacy
  Antihypertensive, Prostaglandin I2 receptor agonist

Targets
  PTGIR

Pathways of the targets
  Neuroactive ligand-receptor interaction (hsa04080)
  Vascular smooth muscle contraction (hsa04270)

Metabolism
  Enzyme: CYP2C8

Class
  Blood modifier agent
  DG01950  Antithrombotic agent
  DG01712  Antiplatelet agent
  Hormonal agent
  DG01961  Prostaglandin derivative
  DG01810  Prostacycline derivative
  Metabolizing enzyme substrate
  DG02918  CYP2C8 substrate

This drug is Treprostinil palmitil (USAN/INN).
KEGG drug D12005

Classification
  Anatomical Therapeutic Chemical (ATC) classification > B BLOOD AND BLOOD FORMING ORGANS > B01 ANTITHROMBOTIC AGENTS > B01A ANTITHROMBOTIC AGENTS > B01AC Platelet aggregation inhibitors excl. heparin > B01AC21 Treprostinil
  Drug groups > Blood modifier agent > DG01950  Antithrombotic agent > DG01712  Antiplatelet agent > DG00161  Treprostinil
  Drug groups > Hormonal agent > DG01961  Prostaglandin derivative > DG01810  Prostacycline derivative > DG00161  Treprostinil
  Drug groups > Metabolizing enzyme substrate > DG02918  CYP2C8 substrate > DG00161  Treprostinil
  Target-based classification of drugs > G Protein-coupled receptors > Rhodopsin family > Prostacyclin > PTGIR
  Drug metabolizing enzymes and transporters [br08309.html] > Drug metabolizing enzymes

Comment
  Treatment of pulmonary arterial hypertension
  ATC code: B01AC21
  Chemical structure group: DG00161
  Product (DG00161): D06213<JP/US> D08628<US> D10430<US>

Cross-references
  CAS: 1706528-83-7
  PubChem: 497620418
